BCL2+BCL2L1+MCL1+PIM1 complex

Organism: Homo sapiens

Subunits:
Apoptosis regulator Bcl-2 (BCL2, UniProt P10415). Suppresses apoptosis in a variety of cell systems including factor-dependent lymphohematopoietic and neural cells. Regulates cell death by controlling the mitochondrial membrane permeability. Appears to function in a feedback loop system with caspases. Inhibits caspase activity either by preventing the release of cytochrome c from the mitochondria and/or by binding to the apoptosis-activating factor (APAF-1). May attenuate inflammation by impairing NLRP1-inflammasome activation, hence CASP1 activation and IL1B release (PubMed:17418785).
Bcl-2-like protein 1 (BCL2L1, UniProt Q07817). Potent inhibitor of cell death. Inhibits activation of caspases. Appears to regulate cell death by blocking the voltage-dependent anion channel (VDAC) by binding to it and preventing the release of the caspase activator, CYC1, from the mitochondrial membrane. Also acts as a regulator of G2 checkpoint and progression to cytokinesis during mitosis.
Induced myeloid leukemia cell differentiation protein Mcl-1 (MCL1, UniProt Q07820). Involved in the regulation of apoptosis versus cell survival, and in the maintenance of viability but not of proliferation. Mediates its effects by interactions with a number of other regulators of apoptosis. Isoform 1 inhibits apoptosis. Isoform 2 promotes apoptosis.
Serine/threonine-protein kinase pim-1 (PIM1, UniProt P11309), EC 2.7.11.1. Proto-oncogene with serine/threonine kinase activity involved in cell survival and cell proliferation and thus providing a selective advantage in tumorigenesis. Exerts its oncogenic activity through: the regulation of MYC transcriptional activity, the regulation of cell cycle progression and by phosphorylation and inhibition of proapoptotic proteins (BAD, MAP3K5, FOXO3). Phosphorylation of MYC leads to an increase of MYC protein stability and thereby an increase of transcriptional activity. The stabilization of MYC exerted by PIM1 might explain partly the strong synergism between these two oncogenes in tumorigenesis. Mediates survival signaling through phosphorylation of BAD, which induces release of the anti-apoptotic protein Bcl-X(L)/BCL2L1. Phosphorylation of MAP3K5, an other proapoptotic protein, by PIM1, significantly decreases MAP3K5 kinase activity and inhibits MAP3K5-mediated phosphorylation of JNK and JNK/p38MAPK subsequently reducing caspase-3 activation and cell apoptosis. Stimulates cell cycle progression at the G1-S and G2-M transitions by phosphorylation of CDC25A and CDC25C. Phosphorylation of CDKN1A, a regulator of cell cycle progression at G1, results in the relocation of CDKN1A to the cytoplasm and enhanced CDKN1A protein stability. Promote cell cycle progression and tumorigenesis by down-regulating expression of a regulator of cell cycle progression, CDKN1B, at both transcriptional and post-translational levels. Phosphorylation of CDKN1B,induces 14-3-3-proteins binding, nuclear export and proteasome-dependent degradation. May affect the structure or silencing of chromatin by phosphorylating HP1 gamma/CBX3. Acts also as a regulator of homing and migration of bone marrow cells involving functional interaction with the CXCL12-CXCR4 signaling axis.

Reactions it takes part in:
Deoxyribonucleic acid (DNA) => BCL2+BCL2L1+MCL1+PIM1 complex
BCL2+BCL2L1+MCL1+PIM1 complex => Anti-apoptosis